Polyribonucleotides
Rattus norvegicus, Comparative Toxicogenomics Database, MeSH D011131

Polyribonucleotides results in decreased expression of mRNA:
- Mir17 (PMID 34537908)

Interactions in context:
- 2-(4-morpholinyl)-8-phenyl-4H-1-benzopyran-4-one inhibits the reaction [[Polyribonucleotides results in decreased expression of MIR141 mRNA] inhibits the reaction [Palmitic Acid results in increased expression of BAX protein]] (PMID 34897970)
- N-(N-(3,5-difluorophenacetyl)alanyl)phenylglycine tert-butyl ester inhibits the reaction [[Polyribonucleotides results in decreased expression of MIR141 mRNA] inhibits the reaction [Palmitic Acid results in increased expression of BAX protein]] (PMID 34897970)
- [Polyribonucleotides results in decreased expression of MIR141 mRNA] inhibits the reaction [Palmitic Acid results in increased expression of BAX protein] (PMID 34897970)
- 2-(4-morpholinyl)-8-phenyl-4H-1-benzopyran-4-one inhibits the reaction [[Polyribonucleotides results in decreased expression of MIR141 mRNA] inhibits the reaction [Palmitic Acid results in decreased expression of BCL2 protein]] (PMID 34897970)
- N-(N-(3,5-difluorophenacetyl)alanyl)phenylglycine tert-butyl ester inhibits the reaction [[Polyribonucleotides results in decreased expression of MIR141 mRNA] inhibits the reaction [Palmitic Acid results in decreased expression of BCL2 protein]] (PMID 34897970)
- [Polyribonucleotides results in decreased expression of MIR141 mRNA] inhibits the reaction [Palmitic Acid results in decreased expression of BCL2 protein] (PMID 34897970)
- 2-(4-morpholinyl)-8-phenyl-4H-1-benzopyran-4-one inhibits the reaction [[Polyribonucleotides results in decreased expression of MIR141 mRNA] inhibits the reaction [Palmitic Acid results in increased expression of CASP3 protein modified form]] (PMID 34897970)
- N-(N-(3,5-difluorophenacetyl)alanyl)phenylglycine tert-butyl ester inhibits the reaction [[Polyribonucleotides results in decreased expression of MIR141 mRNA] inhibits the reaction [Palmitic Acid results in increased expression of CASP3 protein modified form]] (PMID 34897970)
- [Polyribonucleotides results in decreased expression of MIR141 mRNA] inhibits the reaction [Palmitic Acid results in increased expression of CASP3 protein modified form] (PMID 34897970)
- 2-(4-morpholinyl)-8-phenyl-4H-1-benzopyran-4-one inhibits the reaction [[Polyribonucleotides results in decreased expression of MIR141 mRNA] inhibits the reaction [Palmitic Acid results in increased expression of CASP9 protein modified form]] (PMID 34897970)
- N-(N-(3,5-difluorophenacetyl)alanyl)phenylglycine tert-butyl ester inhibits the reaction [[Polyribonucleotides results in decreased expression of MIR141 mRNA] inhibits the reaction [Palmitic Acid results in increased expression of CASP9 protein modified form]] (PMID 34897970)
- [Polyribonucleotides results in decreased expression of MIR141 mRNA] inhibits the reaction [Palmitic Acid results in increased expression of CASP9 protein modified form] (PMID 34897970)
- [Polyribonucleotides results in decreased expression of MIR17 mRNA] inhibits the reaction [Dexamethasone results in decreased expression of CDKN1B mRNA] (PMID 34537908)
- [Polyribonucleotides results in decreased expression of MIR17 mRNA] inhibits the reaction [Dexamethasone results in decreased expression of CDKN1B protein] (PMID 34537908)
- [Polyribonucleotides results in decreased expression of MIR17 mRNA] which results in increased expression of CDKN1B mRNA (PMID 34537908)
- [Polyribonucleotides results in decreased expression of MIR17 mRNA] which results in increased expression of CDKN1B protein (PMID 34537908)
- [Polyribonucleotides results in increased expression of MIR337 mRNA] which results in decreased expression of CXCL8 protein (PMID 34697729)
- [Polyribonucleotides results in decreased expression of MIR17 mRNA] inhibits the reaction [Dexamethasone results in decreased expression of FOXL2 mRNA] (PMID 34537908)
- [Polyribonucleotides results in decreased expression of MIR17 mRNA] inhibits the reaction [Dexamethasone results in decreased expression of FOXL2 protein] (PMID 34537908)
- [Polyribonucleotides results in decreased expression of MIR17 mRNA] which results in increased expression of FOXL2 mRNA (PMID 34537908)
- [Polyribonucleotides results in decreased expression of MIR17 mRNA] which results in increased expression of FOXL2 protein (PMID 34537908)
- [Polyribonucleotides results in increased expression of MIR337 mRNA] which results in decreased expression of IL6 protein (PMID 34697729)
- [Polyribonucleotides results in decreased expression of MIR17 mRNA] inhibits the reaction [Dexamethasone results in increased expression of MIR17 mRNA] (PMID 34537908)
- [Polyribonucleotides results in increased expression of MIR337 mRNA] which results in decreased expression of SKP2 mRNA (PMID 34697729)
- [Polyribonucleotides results in increased expression of MIR337 mRNA] which results in decreased expression of SKP2 protein (PMID 34697729)
- [Polyribonucleotides results in increased expression of MIR337 mRNA] which results in decreased expression of TNF protein (PMID 34697729)

Effects on cell and tissue processes:
- Aurintricarboxylic Acid inhibits the reaction [[Polyribonucleotides results in increased RISC complex assembly] promotes the reaction [sodium arsenite results in increased negative regulation of cell-substrate adhesion]], in Kidney Tubules, Proximal, Epithelial Cells, Cell Line (PMID 30404558)
- [Polyribonucleotides results in increased positive regulation of siRNA production] promotes the reaction [sodium arsenite results in increased negative regulation of cell-substrate adhesion], in Kidney Tubules, Proximal, Epithelial Cells, Cell Line (PMID 30404558)
- 2-(4-morpholinyl)-8-phenyl-4H-1-benzopyran-4-one inhibits the reaction [[Polyribonucleotides results in decreased expression of MIR141 mRNA] inhibits the reaction [Palmitic Acid results in increased negative regulation of mitochondrial membrane potential]], in Myocytes, Cardiac, Cell Line (PMID 34897970)
- N-(N-(3,5-difluorophenacetyl)alanyl)phenylglycine tert-butyl ester inhibits the reaction [[Polyribonucleotides results in decreased expression of MIR141 mRNA] inhibits the reaction [Palmitic Acid results in increased negative regulation of mitochondrial membrane potential]], in Myocytes, Cardiac, Cell Line (PMID 34897970)
- [Polyribonucleotides results in decreased expression of MIR141 mRNA] inhibits the reaction [Palmitic Acid results in increased negative regulation of mitochondrial membrane potential], in Myocytes, Cardiac, Cell Line (PMID 34897970)
- [Polyribonucleotides results in increased expression of MIR337 mRNA] which results in increased negative regulation of p38MAPK cascade, in Joints (PMID 34697729)
- [Polyribonucleotides results in increased expression of MIR337 mRNA] which results in increased positive regulation of apoptotic process, in Joints (PMID 34697729)
- 2-(4-morpholinyl)-8-phenyl-4H-1-benzopyran-4-one inhibits the reaction [[Polyribonucleotides results in decreased expression of MIR141 mRNA] inhibits the reaction [Palmitic Acid results in increased positive regulation of intrinsic apoptotic signaling pathway]], in Myocytes, Cardiac, Cell Line (PMID 34897970)
- N-(N-(3,5-difluorophenacetyl)alanyl)phenylglycine tert-butyl ester inhibits the reaction [[Polyribonucleotides results in decreased expression of MIR141 mRNA] inhibits the reaction [Palmitic Acid results in increased positive regulation of intrinsic apoptotic signaling pathway]], in Myocytes, Cardiac, Cell Line (PMID 34897970)
- [Polyribonucleotides results in decreased expression of MIR141 mRNA] inhibits the reaction [Palmitic Acid results in increased positive regulation of intrinsic apoptotic signaling pathway], in Myocytes, Cardiac, Cell Line (PMID 34897970)
- Polyribonucleotides results in increased positive regulation of siRNA production, in Kidney Tubules, Proximal, Epithelial Cells, Cell Line (PMID 30404558)
- [Polyribonucleotides results in increased positive regulation of siRNA production] inhibits the reaction [AGO2 protein binds to ELAVL1 protein], in Kidney Tubules, Proximal, Epithelial Cells, Cell Line (PMID 30404558)
- [Polyribonucleotides results in increased positive regulation of siRNA production] inhibits the reaction [sodium arsenite inhibits the reaction [AGO2 protein binds to TARBP2 protein]], in Kidney Tubules, Proximal, Epithelial Cells, Cell Line (PMID 30404558)
- [Polyribonucleotides results in increased positive regulation of siRNA production] inhibits the reaction [sodium arsenite results in increased stress granule assembly], in Kidney Tubules, Proximal, Epithelial Cells, Cell Line (PMID 30404558)
- [Polyribonucleotides results in increased positive regulation of siRNA production] inhibits the reaction [[sodium arsenite results in increased stress granule assembly] which affects the localization of AGO2 protein], in Kidney Tubules, Proximal, Epithelial Cells, Cell Line (PMID 30404558)
- [Polyribonucleotides results in increased positive regulation of siRNA production] inhibits the reaction [[sodium arsenite results in increased stress granule assembly] which affects the localization of EIF3B protein], in Kidney Tubules, Proximal, Epithelial Cells, Cell Line (PMID 30404558)
- [Polyribonucleotides results in increased positive regulation of siRNA production] inhibits the reaction [[sodium arsenite results in increased stress granule assembly] which affects the localization of ELAVL1 protein], in Kidney Tubules, Proximal, Epithelial Cells, Cell Line (PMID 30404558)
- [Polyribonucleotides results in increased positive regulation of siRNA production] which results in decreased expression of ATG5 protein, in Kidney Tubules, Proximal, Epithelial Cells, Cell Line (PMID 30404558)
- [Polyribonucleotides results in increased positive regulation of siRNA production] which results in decreased expression of BECN1 protein, in Kidney Tubules, Proximal, Epithelial Cells, Cell Line (PMID 30404558)
- [Polyribonucleotides results in increased positive regulation of siRNA production] which results in decreased expression of ELAVL1 protein, in Kidney Tubules, Proximal, Epithelial Cells, Cell Line (PMID 30404558)
- [Polyribonucleotides results in increased positive regulation of siRNA production] which results in decreased expression of HIF1A protein, in Kidney Tubules, Proximal, Epithelial Cells, Cell Line (PMID 30404558)
- [Polyribonucleotides results in increased positive regulation of siRNA production] which results in decreased expression of HSF1 protein, in Kidney Tubules, Proximal, Epithelial Cells, Cell Line (PMID 30404558)
- sodium arsenite inhibits the reaction [[Polyribonucleotides results in increased positive regulation of siRNA production] inhibits the reaction [AGO2 protein binds to ELAVL1 protein]], in Kidney Tubules, Proximal, Epithelial Cells, Cell Line (PMID 30404558)
- Aurintricarboxylic Acid inhibits the reaction [[Polyribonucleotides results in increased RISC complex assembly] inhibits the reaction [sodium arsenite results in increased stress granule assembly]], in Kidney Tubules, Proximal, Epithelial Cells, Cell Line (PMID 30404558)
- Aurintricarboxylic Acid inhibits the reaction [[Polyribonucleotides results in increased RISC complex assembly] inhibits the reaction [[sodium arsenite results in increased stress granule assembly] which affects the localization of EIF3B protein]], in Kidney Tubules, Proximal, Epithelial Cells, Cell Line (PMID 30404558)
- Aurintricarboxylic Acid inhibits the reaction [[Polyribonucleotides results in increased RISC complex assembly] inhibits the reaction [[sodium arsenite results in increased stress granule assembly] which affects the localization of ELAVL1 protein]], in Kidney Tubules, Proximal, Epithelial Cells, Cell Line (PMID 30404558)
- Aurintricarboxylic Acid inhibits the reaction [[Polyribonucleotides results in increased RISC complex assembly] which results in decreased expression of HIF1A protein], in Kidney Tubules, Proximal, Epithelial Cells, Cell Line (PMID 30404558)
- Aurintricarboxylic Acid inhibits the reaction [[Polyribonucleotides results in increased RISC complex assembly] which results in decreased expression of HSF1 protein], in Kidney Tubules, Proximal, Epithelial Cells, Cell Line (PMID 30404558)
